HPRT1 (hypoxanthine phosphoribosyltransferase 1)
Signalling relations curated in SPIKE. Organism: Homo sapiens.

- Interacts with: HUS1 (Y2H) [PMID 17145710, 17353931]; NTAQ1 (Y2H) [PMID 16189514, 17145710]; HLA-B (Y2H) [PMID 17145710, 17353931]; PRKAB1 (Y2H) [PMID 17145710, 17353931]; TNFRSF14 (Y2H) [PMID 17145710, 17353931]; ATG5 (Y2H) [PMID 17145710, 17353931]; EPB41 (Y2H) [PMID 17145710, 17353931]; IKBKE (Y2H) [PMID 17145710, 17353931]; MCC (Y2H) [PMID 17145710, 17353931]; GABARAPL2 (Y2H) [PMID 17145710, 17353931]; TRAF6 (Y2H) [PMID 17145710, 17353931]; PRTFDC1 (IP) [PMID 16189514]; FTSJ1 (Y2H) [PMID 17145710, 17353931]; EIF1B (Y2H) [PMID 17145710, 17353931]; VHL (Y2H) [PMID 17145710]